A compound

[Properties]
* Formula: C61H103N4O34R

[Reactions]
* CMP-N-acetylneuraminate + N-Acetyl-D-galactosaminyl-(N-acetylneuraminyl)-D-galactosyl-D-glucosylceramide <=> CMP + this compound (R04632, EC 2.4.3.8)
* UDP-N-acetyl-D-galactosamine + GD3 <=> UDP + this compound (R05109, EC 2.4.1.92)
* UDP-alpha-D-galactose + this compound <=> UDP + GD1b (R05110, EC 2.4.1.62)

[Pathways]
* Glycosphingolipid biosynthesis - ganglio series (map00604)
* Metabolic pathways (map01100)

The compound described above: GD2
KEGG compound C06134
Also called: GalNAc-beta1->4(NeuAc-alpha2->8NeuAc2->3)Gal-beta1->4Glc-beta1->1'Cer; GalNAc-beta1->4(NeuAc-alpha2->8NeuAc2->3)LacCer

[Comment]
* Generic compound in reaction hierarchy
* Same as: G00114

[Cross-references]
* PubChem: 8391
